MNXR116158: PROPCOASYN-RXN.c

Reaction: acryloyl-CoA (MNXM1364005) + a reduced electron-transfer flavoprotein (MNXM2229) = propanoyl-CoA (MNXM1364266) + an oxidized electron-transfer flavoprotein (MNXM53428)
Not balanced or not checked.
Compounds:
- acryloyl-CoA (MNXM1364005; chebi:57367), C24H34N7O17P3S, charge -4, SMILES C=CC(=O)SCCNC(=O)CCNC(=O)[C@H](O)C(C)(C)COP(=O)([O-])OP(=O)([O-])OC[C@H]1O[C@@H](N2C=NC3=C2N=CN=C3N)[C@H](O)[C@@H]1OP(=O)([O-])[O-]
- a reduced electron-transfer flavoprotein (MNXM2229; metacycM:ETF-Reduced), C13H13N4O2*, charge 0, SMILES [*]CN1C2=C(C=C(C)C(C)=C2)NC2=C1NC(=O)NC2=O
- propanoyl-CoA (MNXM1364266; chebi:57392), C24H36N7O17P3S, charge -4, SMILES CCC(=O)SCCNC(=O)CCNC(=O)[C@H](O)C(C)(C)COP(=O)([O-])OP(=O)([O-])OC[C@H]1O[C@@H](N2C=NC3=C2N=CN=C3N)[C@H](O)[C@@H]1OP(=O)([O-])[O-]
- an oxidized electron-transfer flavoprotein (MNXM53428; metacycM:ETF-Oxidized), C13H10N4O2*, charge -1, SMILES [*]CN1C2=CC(C)=C(C)C=C2N=C2C(=O)[N-]C(=O)N=C21
EC numbers: 1.3.8.-; 1.3.8.1 (short-chain acyl-CoA dehydrogenase); 1.3.99.3 (Transferred entry: 1.3.8.7, 1.3.8.8 and 1.3.8.9)

The same reaction in each source database:
- MetaCyc PROPCOASYN-RXN: propanoyl-CoA + an oxidized electron-transfer flavoprotein + H+ => acryloyl-CoA + a reduced electron-transfer flavoprotein
- ModelSEED rxn20618 (PROPCOASYN-RXN.c): H+ + Propionyl-CoA + ETF-Oxidized = Acrylyl-CoA + ETF-Reduced
- ModelSEED rxn38268 (PROPCOASYN-RXN.e): H+ + Propionyl-CoA + ETF-Oxidized = Acrylyl-CoA + ETF-Reduced
- ModelSEED rxn38269 (PROPCOASYN-RXN.n): H+ + Propionyl-CoA + ETF-Oxidized = Acrylyl-CoA + ETF-Reduced
- ModelSEED rxn38270 (PROPCOASYN-RXN.x): H+ + Propionyl-CoA + ETF-Oxidized = Acrylyl-CoA + ETF-Reduced
